Alfentanil
Canis lupus familiaris, Comparative Toxicogenomics Database, MeSH D015760

Effects on cell and tissue processes:
- [Naloxone co-treated with Alfentanil] results in increased regulation of blood pressure, in Cardiovascular System (PMID 9037435)
- [Naloxone co-treated with Alfentanil] results in increased regulation of heart rate, in Heart (PMID 9037435)
